Complex: RUVBL1-RUVBL2-DKC1 complex
Species: Homo sapiens
Database: CORUM
Description: Pontin and reptin interact with dyskerin and work together to assemble and stabilize the telomerase TERC ribonucleoprotein.
Synonyms: DKC1-RUVBL1-RUVBL2 complex; Pontin-Reptin-Dyskerin complex
Functions: telomerase holoenzyme complex assembly
Cell line: HEK 293T cells
Purification: anti tag coimmunoprecipitation
Reference: PMID 18358808

Subunits (3):
- DKC1 (dyskerin pseudouridine synthase 1): H/ACA ribonucleoprotein complex subunit DKC1
- RUVBL1 (RuvB like AAA ATPase 1): RuvB-like 1
- RUVBL2 (RuvB like AAA ATPase 2): RuvB-like 2
